Organism: Homo sapiens
Source: CORUM
Cell line: HEK 293 cells
Purification: experimental interaction detection; affinity technology
Reference: PMID 8589992

Subunits (2):
- GRIK1 (glutamate ionotropic receptor kainate type subunit 1): Glutamate receptor ionotropic, kainate 1
- GRIK4 (glutamate ionotropic receptor kainate type subunit 4): Glutamate receptor ionotropic, kainate 4

Complex: GRIK1-GRIK4 complex
Coexpression of EAA3a (= GRIK1) and human EAA1 (=GRIK4) cDNAs in HEK293 cells formed a heteromeric channel with unique properties. Kainate and AMPA activated the heteromeric channel with significantly higher affinities than observed for EAA3a alone. Ligand binding studies with the recombinant EAA3a receptor expressed in mammalian cells indicated a high affinity kainate binding site (PMID: 8589992). P39086-2/EAA3A is isoform/variant 2 of GRIK1.
Synonyms: EAA1-EAA3a complex
Functions: glutamate-gated receptor activity; kainate selective glutamate receptor activity; kainate selective glutamate receptor complex; glutamate receptor binding
Drugs: Topiramate (TPM) is a structurally novel broad spectrum anticonvulsant known to have a negative modulatory effect on the alpha-amino-3-hydroxy-5-methyl-4-isoxazole propionic acid (AMPA)/kainate subtypes of glutamate receptors and some types of voltage-gated Na(+) and Ca(2+) channels, and a positive modulatory effect on some types of gamma-aminobutyric acid(A) (GABA(A)) receptors and at least one type of K(+) channels in neurons. In cultured cortical astrocytes, TPM significantly reduced the phophorylation level of GluR1 subunits and binds to AMPA receptors in the dephosphorylated state and thereby exerts an allosteric modulatory effect on the ion channel (PMID: 16092949).
